Transferrin receptor protein 2 (gene TFR2, UniProt Q9UP52, HMDBP02336, locus 7q22); also called TfR2

Organism: Homo sapiens
Location: Isoform Beta:Cytoplasm (Probable)
General function: Involved in peptidase activity
Specific function: Mediates cellular uptake of transferrin-bound iron in a non-iron dependent manner. May be involved in iron metabolism, hepatocyte function and erythrocyte differentiation
Domains: Peptidase_M28 (PF04389), PA (PF02225), TFR_dimer (PF04253)

Associated metabolites
Fe2+

Gene Ontology
Function: peptidase activity; hydrolase activity; catalytic activity
Process: metabolic process; macromolecule metabolic process; protein metabolic process; proteolysis

References
PMID 19159218, PMID 14702039, PMID 15489334, PMID 12853948, PMID 14633868, PMID 9799793, PMID 10409623, PMID 10802645, PMID 11313241, PMID 12130528, PMID 12150153